MNXR157788: Metabolism (Formation/Degradation) of GlnLysTrp

Reaction: L-lysine (MNXM1364268) + L-glutamine (MNXM37) + L-tryptophan (MNXM741553) = H(+) (MNXM1) + Gln-Lys-Trp (MNXM744709) + 2 H2O (WATER)
Mass and charge balanced.
Compounds:
- L-lysine (MNXM1364268; chebi:32551), C6H15N2O2, charge 1, SMILES [NH3+]CCCC[C@H]([NH3+])C(=O)[O-]
- L-glutamine (MNXM37; chebi:58359), C5H10N2O3, charge 0, SMILES NC(=O)CC[C@H]([NH3+])C(=O)[O-]
- L-tryptophan (MNXM741553; chebi:57912), C11H12N2O2, charge 0, SMILES [NH3+][C@@H](CC1=CNC2=C1C=CC=C2)C(=O)[O-]
- H(+) (MNXM1; mnx:PROTON), H, charge 1, SMILES [H+]
- Gln-Lys-Trp (MNXM744709; chebi:162330), C22H32N6O5, charge 0, SMILES NCCCC[C@H](NC(=O)[C@@H](N)CCC(N)=O)C(=O)N[C@@H](CC1=CNC2=C1C=CC=C2)C(=O)O
- H2O (WATER; mnx:WATER), H2O, charge 0, SMILES [H]O[H]

The same reaction in each source database:
- BiGG GLNLYSTRPr (Metabolism (Formation/Degradation) of GlnLysTrp): L-Glutamine + L-Lysine + L-Tryptophan = 2 H2O H2O + Glutaminyl-Lysyl-Tryptophan
- VMH GLNLYSTRPr: 2 Water + Glutaminyl-Lysyl-Tryptophan => L-glutamine + L-lysine + L-tryptophan
